Organism: Shigella sonnei (strain Ss046)

Sub-pathway: protein N(6)-(lipoyl)lysine from octanoyl-[acyl-carrier-protein]
Step 1 of 2: Octanoyltransferase, gene lipB (SSON_0584), UniProt Q3Z4G2, EC 2.3.1.181
  octanoyl-[ACP] + L-lysyl-[protein] = N(6)-octanoyl-L-lysyl-[protein] + holo-[ACP] + H(+) [RHEA:17665]
  Location: Cytoplasm
  Function: Catalyzes the transfer of endogenously produced octanoic acid from octanoyl-acyl-carrier-protein onto the lipoyl domains of lipoate-dependent enzymes. Lipoyl-ACP can also act as a substrate although octanoyl-ACP is likely to be the physiological substrate.
  Evidence for the pathway: by sequence model
Step 2 of 2: Lipoyl synthase, gene lipA (SSON_0582), UniProt Q3Z4G4, EC 2.8.1.8
  [[Fe-S] cluster scaffold protein carrying a second [4Fe-4S](2+) cluster] + N(6)-octanoyl-L-lysyl-[protein] + 2 oxidized [2Fe-2S]-[ferredoxin] + 2 S-adenosyl-L-methionine + 4 H(+) = [[Fe-S] cluster scaffold protein] + N(6)-[(R)-dihydrolipoyl]-L-lysyl-[protein] + 4 Fe(3+) + 2 hydrogen sulfide + 2 5'-deoxyadenosine + 2 L-methionine + 2 reduced [2Fe-2S]-[ferredoxin] [RHEA:16585]
  Cofactors: [4Fe-4S] cluster
  Location: Cytoplasm
  Function: Catalyzes the radical-mediated insertion of two sulfur atoms into the C-6 and C-8 positions of the octanoyl moiety bound to the lipoyl domains of lipoate-dependent enzymes, thereby converting the octanoylated domains into lipoylated derivatives.
  Evidence for the pathway: by sequence model

Pathway: protein lipoylation via endogenous pathway (protein modification) in Shigella sonnei (strain Ss046).
